Organism: Homo sapiens

Steps:

Step 1. Binding of NS1 to dsRNA
Reaction: NS1 dimer + FLUAV dsRNA Stranded -> NS1:viral dsRNA Complex
Takes place in: cytosol
The ability of viral non-structural protein 1 (NS1) to sequester dsRNA is believed to be one of the primary mechanisms by which NS1 prevents activation of downstream anti-viral signaling pathways.
Where:
  NS1 dimer = complex of 2 NS1
  NS1:viral dsRNA Complex = complex of NS1 dimer, FLUAV dsRNA Stranded
References, PMID: 14645582

Participating genes (0): 
Influenza A virus (A/Puerto Rico/8/1934(H1N1)) genes: NS

These steps make up the pathway: Inhibition of IFN-beta
Reactome R-HSA-168888; GO: negative regulation of defense response to virus (GO:0050687)

Parent pathway: Inhibition of Interferon Synthesis

Since the presence of intracellular dsRNA serves as the signal for virus infection and triggers host interferon (IFN) synthesis the simplest model for viral NS1 protein function is that it sequesters dsRNA and thus prevents the downstream signaling required to activate IRF-3, NF-kB and AP-1. These findings are strongly supported by mutational analyses of NS1 that indicate that the IFN antagonist properties of NS1 depend on its ability to bind dsRNA. However, a compensatory mutation (S42G), which was acquired during the passaging of the mutant RNA-binding virus, results in partial restoration of wild-type phenotype but does not restore RNA binding. This indicates that the ability of NS1 to inhibit IFN synthesis is not solely dependent on dsRNA binding and that additional mechanisms may be involved.
References, PMID: 14645582